MNXR106882: aryl-sulfate sulfohydrolase

Reaction: H(+) + phenol + sulfate = phenyl sulfate + H2O
Mass and charge balanced.
Compounds:
- H(+) (MNXM1; mnx:PROTON), H, charge 1, SMILES [H+]
- phenol (MNXM320; chebi:15882), C6H6O, charge 0, SMILES OC1=CC=CC=C1
- sulfate (MNXM58; chebi:16189), O4S, charge -2, SMILES O=S(=O)([O-])[O-]
- phenyl sulfate (MNXM2415; chebi:85289), C6H5O4S, charge -1, SMILES O=S(=O)([O-])OC1=CC=CC=C1
- H2O (WATER; mnx:WATER), H2O, charge 0, SMILES [H]O[H]
EC numbers: 3.1.6.1 (arylsulfatase (type I))

The same reaction in each source database:
- KEGG R01243 (aryl-sulfate sulfohydrolase): Aryl sulfate + H2O <=> Phenol + Sulfate
- ModelSEED rxn00925 (aryl-sulfate sulfohydrolase; Phenol sulfate sulfohydrolase; R01243): H2O + Arylsulfate = Sulfate + H+ + Phenol
